Ganglioside SM1b(d18:1(4E))
===========================

SwissLipids class SLM:000758375.
Synonyms: SO3-3-beta-D-galactosyl-(1->3)-N-acetyl-beta-D-galactosaminyl-(1->4)-beta-D-galactosyl-(1->4)-beta-D-glucosyl-(1<->1')-ceramide(d18:1(4E))(1-)
Parent class: SO3-3-beta-D-galactosyl-(1->3)-N-acetyl-beta-D-galactosaminyl-(1->4)-beta-D-galactosyl-(1->4)-beta-D-glucosyl-(11')-ceramide(1-)
Formula: C45H78N2O26SR
SMILES: O[C@H]1[C@H](O[C@@H](O[C@@H]2[C@H]([C@H](O[C@@H]3[C@H](O)[C@H]([C@H](O[C@@H]4[C@H](O[C@@H](OC[C@@H]([C@@H](/C=C/CCCCCCCCCCCCC)O)NC(=O)*)[C@@H]([C@H]4O)O)CO)O[C@@H]3CO)O)O[C@H](CO)[C@@H]2O)NC(C)=O)[C@@H]([C@H]1OS(=O)(=O)[O-])O)CO
ChEBI: CHEBI:142160
Lipid structures in the class: 85